Reaction: NADPH + 1-Pentanal <-> NADP+ + 1-Pentanol (SABIO-RK)

Cryptococcus flavus: aldehyde reductase (EC 1.1.1.21).
  - NADPH + 1-Pentanal => NADP+ + 1-Pentanol; rate law Michaelis-Menten; recombinant; pH 7, 25 °C; Km(1-Pentanal) 0.0022 M, kcat 14.4 s^-1, concentration(NADPH) 0.00022 M, kcat/Km(1-Pentanal) 6400 M^-1 s^-1
  - 1-Pentanal + NADPH => NADP+ + 1-Pentanol; rate law Michaelis-Menten; recombinant; pH 7, 25 °C; Km(1-Pentanal) 0.0022 M, kcat/Km(1-Pentanal) 6600 M^-1 s^-1, concentration(NADPH) 0.00022 M, kcat 14 s^-1